SMAD2 (Homo sapiens): relations recorded in Comparative Toxicogenomics Database
This database curates links between chemicals and genes. Its gene-to-gene pairs are inferred by rule, often only because both genes are linked to the same chemical, so the cited papers may not show a direct effect.

SMAD2 catalyses a step that precedes the step catalysed by ABCC5 [PMID 23978416]; AGT [PMID 28235592]; AKR1C2 [PMID 11158055]; AKR1C3 [PMID 19010312, 20036328, 25463305]; AKR1C4 [PMID 11158055]; AKR1D1 [PMID 18624455]; CFTR [PMID 23978416]; CGA [PMID 18401014, 19228890, 19603415, 20610540, 25016925, 29366778 and 2 more]; CXCL8 [PMID 15780010]; FSHB [PMID 15967414, 16837613, 17954979, 19228890, 20660033, 23254195 and 1 more]; INHBA [PMID 20660033]; LHB [PMID 15525572, 15967414, 16303614, 16522735, 17379658, 17760987 and 7 more]; SRD5A1 [PMID 23183084, 25463305]; TGFB1 [PMID 18635743].
SMAD2 changes the state of ABCG5 [PMID 17055487]; ABCG8 [PMID 17055487]; AHR [PMID 10478797]; AR [PMID 12676605, 17021048, 17804755, 20438827]; BID [PMID 17879260, 20237495, 22615136, 23482746]; CASP3 [PMID 23482746]; CD44 [PMID 12402308, 19047049]; CDK2 [PMID 18850315]; CDKN1A [PMID 18850315]; CDKN1B [PMID 18850315]; CHRNA4 [PMID 11517245]; CHRNB2 [PMID 11517245]; CRH [PMID 20702571]; CRHR1 [PMID 20702571]; CYP17A1 [PMID 14522586]; CYP2C9 [PMID 21768169]; EDN1 [PMID 21795739]; ESR2 [PMID 19913605]; FOXO1 [PMID 21768169]; G6PC1 [PMID 21768169]; GH1 [PMID 15772906]; GNRH1 [PMID 10566683]; HMMR [PMID 16864594]; HNF4A [PMID 21768169]; HSD17B10 [PMID 25526675].
SMAD2 changes the state of IGF1 [PMID 15809018]; IGFBP1 [PMID 20085912, 26604029]; IGFBP2 [PMID 15809018]; IGFBP3 [PMID 15809018]; IL11 [PMID 20074812]; IL12A [PMID 20130130]; IL12B [PMID 20130130]; IL6 [PMID 16134523, 17000234, 22546503]; INHBA [PMID 17636213]; ITIH1; LEP [PMID 16048798]; MMP3 [PMID 16009159]; MMP7 [PMID 16009159]; NCOA1 [PMID 21768169]; NR1I2 [PMID 14613717, 16054614, 21291553]; NR1I3 [PMID 21768169]; NR3C1 [PMID 16507850, 17509631, 18060946]; ORM1 [PMID 8946472, 16901474]; ORM2 [PMID 8946472]; PCK1 [PMID 21768169]; PGR [PMID 1544902, 4375319, 7414049, 14579009, 14667981, 15189034 and 8 more]; PRL [PMID 20074812, 26604029, 32004626]; PTK2 [PMID 17879260, 21933904, 23482746]; SHBG [PMID 25349334]; TGFB1 [PMID 9215638, 9335507, 9856985, 10757800, 11739411, 16403803].
SMAD2 changes the state of TNFAIP6 [PMID 12401803]; VEGFA [PMID 16888808, 20067761].
SMAD2 controls expression of ACTA2 [PMID 35543154]; CCN2 [PMID 19429239]; CDH1 [PMID 27856280]; FN1 [PMID 35543154]; HAS2; SNAI1 [PMID 27856280]; TNFAIP6; VIM [PMID 27856280].
SMAD2 controls production of hyaluronic acid; progesterone.
SMAD2 has its expression controlled by NOG [PMID 27188386]; RNF4 [PMID 32240679]; TGFB1 [PMID 21337027, 27682480, 35366062]; UBE2I [PMID 32240679].
SMAD2 has its state changed by ABCB1 [PMID 15112361, 15580028]; AHR [PMID 31887333]; DDIT3 [PMID 38282657]; INHBA [PMID 11024047, 12063393, 14978253, 15087470, 16140969, 17906079 and 2 more]; MEG8 [PMID 38282657]; S100B; SHH [PMID 33070227]; SLC22A1 [PMID 15580028, 24947867]; SLCO1A2 [PMID 15580028, 24947867]; SLCO1B1 [PMID 15580028, 24947867]; SLCO1B3 [PMID 15580028, 24947867]; SLCO2A1 [PMID 15580028, 24947867]; SLCO2B1 [PMID 15580028, 24947867]; SLCO5A1 [PMID 15580028, 24947867]; TGFB1 [PMID 9335507, 9346908, 9865696, 10757800, 10934479, 11027280 and 6 more]; TGFB2.
SMAD2 is affected by (20S)-ginsenoside Rg3 [PMID 24793912]; 15-deoxy-delta(12,14)-prostaglandin J2 [PMID 19429239]; 2,3,7,8-tetrachlorodibenzodioxine [PMID 31887333]; 3,4-dihydroxybenzaldehyde [PMID 17597607]; 4,4'-sulfonyldiphenol [PMID 34186270]; 7,9-dihydro-1H-purine-2,6,8(3H)-trione [PMID 36850003]; Arsenic Trioxide [PMID 24762191, 25258189, 30317545, 32240679]; CGP 52608 [PMID 28238834]; Chitosamine [PMID 20458730]; Copper [PMID 30911355]; Enterolactone [PMID 19167446]; FR900359 [PMID 36430902, 37730182]; Glucosamine [PMID 20458730]; Glucose [PMID 17597607, 21367880, 31838053]; Honokiol [PMID 21265825, 32032644]; Isoangustone A [PMID 21367880]; LY 364947 [PMID 24727557]; LY294002 [PMID 27856280]; Lactic Acid [PMID 30851411]; Mercury [PMID 19937285]; N-acetyl-L-cysteine [PMID 29408318, 30317545, 32947957]; N-methyl-N'-nitro-N-nitrosoguanidine [PMID 12634122]; Resveratrol [PMID 18089832, 25721869]; Thrombin [PMID 36430902]; Verapamil [PMID 34217686].
SMAD2 is affected by Vincristine [PMID 23649840]; aconitic acid [PMID 38282657]; acteoside [PMID 17634406]; all-trans-retinoic acid [PMID 15498508, 16410076, 17098229, 18703560, 21274875, 24374174 and 1 more]; amlodipine [PMID 21337027]; atrazine [PMID 18585445]; benzo[a]pyrene [PMID 27901495]; benzo[a]pyrene diol epoxide I [PMID 19150397, 28529061]; bisphenol A [PMID 27271280, 32387340, 34186270]; butanal [PMID 26079696]; cadmium dichloride [PMID 29408318]; chelator [PMID 30911355]; chlorpyrifos [PMID 32156659]; cinnamaldehyde [PMID 19524605]; cobalt dichloride [PMID 19320972, 19376846]; coumestrol [PMID 19167446]; crocidolite asbestos [PMID 17331233, 17975199]; cytochalasin D [PMID 25756282]; dimethyl sulfoxide [PMID 35366062]; diminazene diaceturate [PMID 29977014]; dioxygen [PMID 21531777, 23725749]; dorsomorphin [PMID 27188386]; doxorubicin [PMID 18606404, 21337027]; endosulfan [PMID 30090376, 32413665, 34856488, 36513242]; entinostat [PMID 26272509, 27188386].
SMAD2 is affected by etoposide [PMID 22363485]; galangin [PMID 25268046]; heptachlor [PMID 30719927]; hydrogen peroxide [PMID 15147944, 18951874, 34581912]; isorhamnetin [PMID 27151496]; isovitexin 8-C-beta-glucoside [PMID 30609689]; ivermectin [PMID 32959892]; lipopolysaccharide [PMID 10975854, 35953652]; melphalan [PMID 22363485]; methyl methanesulfonate [PMID 23649840]; methylarsonous acid [PMID 23487506]; methylmercury chloride [PMID 28001369]; microcystin-LR [PMID 27856280]; niclosamide [PMID 36870549]; ochratoxin A [PMID 32617660, 35543154]; oridonin [PMID 30243739]; osthole [PMID 23603464]; ozone [PMID 35430440]; panobinostat [PMID 26272509, 27188386]; paraquat [PMID 25873302, 27682480, 30265375, 30403199, 30744607, 32462952]; phenobarbital [PMID 19159669]; phenylmercury acetate [PMID 26272509, 27188386]; phloroglucinol [PMID 26054450]; platycodin D [PMID 23603464]; propofol [PMID 35953652].
SMAD2 is affected by quercetin [PMID 15580028, 33070227]; raloxifene hydrochloride [PMID 32947957]; sevoflurane [PMID 35953652]; silver(1+) nitrate [PMID 22831968]; sodium arsenite [PMID 29301061, 29408318]; sunitinib [PMID 31533062]; tamibarotene [PMID 15498508, 17611697]; tamoxifen [PMID 17098229]; theophylline [PMID 18951874]; tolfenamic acid [PMID 31381904]; trans-methylferulate [PMID 30543783]; trichostatin A [PMID 24935251, 26272509, 27188386]; troglitazone [PMID 18253093]; valproic acid [PMID 21427059, 23179753, 24383497, 25979313, 26272509, 27188386 and 1 more]; vorinostat [PMID 26272509, 27188386].
SMAD2 is in a complex with RORA; SMAD3 [PMID 14681455, 15356634, 16322555, 16751102, 35359452]; SMAD4 [PMID 9389648, 10199400, 11752591, 14681455, 15871923, 16123801 and 5 more].